One subsystem of OptFlux repository model iNJ661m, a genome-scale metabolic model of Mycobacterium tuberculosis H37Rv: 9 reactions and 6 genes.

- Isocitrate => Glyoxylate + Succinate in the cytoplasm. Isocitrate lyase (EC 4.1.3.1), encoded by (aceAa and aceAb) or icl1.
- Glyoxylate + H2O + Nicotinamide-adenine-dinucleotide => 2 H + Nicotinamide-adenine-dinucleotide-reduced + Oxalate in the cytoplasm. glyoxylate oxidase, no gene assigned.
- ATP + Coenzyme-A + Oxalate <=> AMP + Oxalyl-CoA + Diphosphate in the cytoplasm. oxalate coa ligase (EC 6.2.1.8), no gene assigned.
- H + Oxalyl-CoA => CO2 + Formyl-CoA in the cytoplasm. Oxalyl CoA decarboxylase (EC 4.1.1.8), encoded by oxcA.
- 2-Phosphoglycolate + H2O => Glycolate + Phosphate in the cytoplasm. Phosphoglycolate phosphatase (EC 3.1.3.18), encoded by Rv2233.
- Glycolate + O2 => Glyoxylate + Hydrogen-peroxide in the cytoplasm. Glycolate oxidase (EC 1.1.3.15), encoded by Rv1257c.
- Glycolate + Ubiquinone-8 => Glyoxylate + Ubiquinol-8 in the cytoplasm. Glycolate oxidase, encoded by Rv1257c.
- Glycolate + Menaquinone-8 => Glyoxylate + Menaquinol-8 in the cytoplasm. Glycolate oxidase, encoded by Rv1257c.
- 2-Demethylmenaquinone-8 + Glycolate => 2-Demethylmenaquinol-8 + Glyoxylate in the cytoplasm. Glycolate oxidase, encoded by Rv1257c.

Genes: Rv1257c, aceAa, aceAb, icl1, oxcA, Rv2233

Subsystem: Glyoxylate Metabolism